Relations of Homo sapiens CPEB1-AS1 in Comparative Toxicogenomics Database, through Pathway Commons

CPEB1-AS1 is affected by bisphenol A [PMID 31715268].